Automatic matches of the figure's words to Homo sapiens gene names (unchecked): LATS2, CDK3, ECT, STK24

Caption: Visualization of curated components of pathways and inferred interacting proteins and small molecules. A. A diagram of the Hippo/STK signaling pathway as annotated in Reactome, using SBGN-like iconography to display proteins and complexes (rectangles) and small molecules (ovals), connected by reaction edges that distinguish inputs (plain end), outputs (arrowhead end) and catalysis (open-circle end) as well as reaction type (open box reaction node, chemical transformation; closed circle, binding). B. A portion of the manually annotated pathway is enlarged and overlaid with proteins found in high-throughput surveys () to interact with Hippo pathway components STK3 (MST2) or STK4 (MST1) or both. C) The manually annotated pathway is overlaid with small molecules from the ChEMBL database () that bind STK3 (MST2) or STK4 (MST1) or both.
Paper: Pathway Databases: Making Chemical and Biological Sense of the Genomic Data Flood. Peter D’Eustachio. Chem Biol. ;20(5):629-635. PMC3678733, F3
Pathway figure: Visualization of curated components of pathways and inferred interacting proteins and small molecules
